Targeting the PD-1 Pathway: A Promising Future for the Treatment of Melanoma
Targeting the PD-1 Pathway: A Promising Future for the Treatment of Melanoma. Andrew Mamalis, et al. Arch Dermatol Res. ;306(6):511-519. PMC4110159, F1a

PD-1’s role in inhibiting the immune response through T cell activity downregulation. T cells recognize antigens presented by the major histocompatibility complex (MHC) on tumor cells through interactions with the T cell receptor (TCR). Programmed death 1 (PD-1) is an inhibitory receptor that can terminate or inhibit T cell immune response when interacting with programmed death ligand 1 (PD- L1). (A) Tumor cells that express PD-L1 can evade immune response by regulating the activity of T cells through PD-1. (B) By blocking the PD-1 receptor with an anti-PD-1 mAb, such as nivolumab or MK-3475, T cells are not inhibited by tumor-expressed PD-L1 and are free to mount an immune response against melanoma tumor cells.

Candidate Homo sapiens genes, from OCR of the figure and alias matching: PDCD1, TRG, TRD, TRB, CD274, TRA
